MNXR181761: aldehyde dehydrogenase [NAD(P)+]

Reaction: 2 H(+) (MNXM1) + (2E,6E)-farnesoate (MNXM735429) + NADPH (MNXM738702) = NADP(+) (MNXM5) + (11R)-dihydroartemisinic aldehyde (MNXM9378) + H2O (WATER)
Mass and charge balanced.
EC numbers: 1.2.1.5 (aldehyde dehydrogenase [NAD(P)(+)])

The same reaction in each source database:
- ModelSEED rxn36444 (aldehyde dehydrogenase [NAD(P)+]; ALDEHYDE-DEHYDROGENASE-NADORNOP+-RXN.c.metaexp.CPD-12585_CPD-7558_NADP_NADPH; ALDH; aldehyde:NAD(P)+ oxidoreductase): H2O + NADP + (11R)-dihydroartemisinic aldehyde = NADPH + 2 H+ + Farnesoic acid
